(4E)-2-methyl-6-methylidenenona-2,4-dienyl-quinolinone B (cpd46709) in ModelSEED biochemistry

formula C27H31NO5, charge 0, mass 449.546; SMILES C=C(/C=C/C=C(C)C)CCc1ccc2c(c1O)[C@](O)(c1ccc(OC)cc1)[C@@H](OC)C(=O)N2; InChIKey OJCRLRYBDOCMFF-XLOCCFJHSA-N

MetaCyc CPD-25971

Formed in:
- DMAPP + yaequinolone E => PPi + (4E)-2-methyl-6-methylidenenona-2,4-dienyl-quinolinone B (rxn58718)
Consumed in:
- (4E)-2-methyl-6-methylidenenona-2,4-dienyl-quinolinone B => yaequinolone J1 (rxn58354)
- (4E)-2-methyl-6-methylidenenona-2,4-dienyl-quinolinone B => yaequinolone J2 (rxn59669)
- H2O + (4E)-2-methyl-6-methylidenenona-2,4-dienyl-quinolinone B <=> (2E)-4,8-dimethyl-4-hydroxynona-2,7-dienyl-quinolinone B (rxn59823)